Increase, Oxidative Stress leads to Occurrence of Cataracts
Key event relationship 2818, AOP-Wiki
Upstream event: Increase, Oxidative Stress
Downstream event: Occurrence of Cataracts

Taxa (evidence): human (low), mouse (moderate), rat (moderate), Pig (low)
Life stages: All life stages (moderate)
Sex: Mixed (moderate), Female (moderate), Unspecific (low)

Part of:
- Deposition of energy leading to occurrence of cataracts (AOP 478)

Description:
Oxidative stress refers to a state in which the amount of reactive oxygen (ROS) and nitrogen (RNS) species overwhelms the cells antioxidant defense system. This loss in redox homeostasis can lead to oxidative damage to proteins, lipids, and nucleic acids (Schoenfeld et al., 2012; Tangvarasittichai & Tangvarasittichai, 2019; Turner et al., 2002). ROS are molecules with oxygen as the functional center and at least one unpaired electron in the outer orbits. Organisms contain a defense system of antioxidants to help manage ROS levels. When the antioxidant system is overwhelmed by the amount of ROS, the cell can enter a state of oxidative stress (Balasubramanian, 2000; Ganea & Harding, 2006; Karimi et al., 2017).
Increased ROS levels from different pathways of oxidative stress can damage proteins, lipids, and important cellular processes. If this occurs in the lens of the eye and damage accumulates over time, eventually the increased opacity of the lens prevents light from passing freely, leading to cataracts (Tangvarasittichai and Tangvarasittichai, 2019). Cataracts are a progressive condition in which the lens of the eye develops opacities and becomes cloudy, resulting in blurred vision as well as glare and haloes around lights (National Eye Institute, 2022). For this AOP, a cataract is defined when over 5% of the lens is opacified.

Evidence collection:
The strategy for collating the evidence to support the relationship is described in Kozbenko et al 2022. Briefly, a scoping review methodology was used to prioritize studies based on a population, exposure, outcome, endpoint statement.

Weight of evidence:
Overall Weight of Evidence: Moderate

Biological plausibility:
There are several different pathways leading from oxidative stress to lens opacity and it is the progressive accumulation of oxidative damage from several different mechanisms that causes cataracts (Babizhayev et al., 2011). These paths include protein oxidation, lipid peroxidation, increased calcium levels, DNA damage, apoptosis, and gap junction damage. As this is a non-adjacent (indirectly linked) KER, the direct KERs will provide greater detail for the individual pathways.
The best-studied route is from oxidative stress through protein oxidation, to cataracts. This occurs as ROS oxidize proteins, causing cross-linking, a decrease in solubility, the formation of protein aggregates that scatter light, lens opacities, and finally cataracts (see figure 1 for a list of sources). In a more detailed version, crystallins are the primary lens proteins (Hamada et al., 2014), and they must maintain a specific organization to allow for transparency (Spector, 1995). ROS can oxidize these proteins, removing their sulfhydryl (-SH) groups, as a result, they form non-disulfide bonds and become cross-linked to each other. These molecules are now less water-soluble and therefore clump together, eventually forming large protein aggregates that scatter light, resulting in lens opacity, and cataracts (Ahmad and Haseeb, 2020).
A → B Van Kuijk, 1991; Liu et al., 2013; Qin et al., 2019; Ahmad & Haseeb, 2020
B → C Van Kuijk, 1991; Liu et al., 2013; Ahmad & Haseeb, 2020
C → D Qin et al., 2019; Ahmad & Haseeb, 2020
D → E Hamada et al., 2017; Qin et al., 2019; Ahmad & Haseeb, 2020
E → F Li et al., 1995; Spector, 1995; Hamada et al., 2014; Qin et al., 2019
F → G Spector, 1995; Qin et al., 2019
A → C Hamada et al., 2014; Qin et al., 2019; Tangvarasittichai & Tangvarasittichai, 2019
B → E Zhang, 2012; Qin et al., 2019
B → G Spector, 1995; Karslioǧlu et al., 2005; Liu et al., 2013; Tangvarasittichai & Tangvarasittichai, 2019
C → E Hamada et al., 2014; Tangvarasittichai & Tangvarasittichai, 2019
E → G Li et al., 1995; Hamada et al., 2017; Qin et al., 2019
Figure 1. Pathway for oxidative stress to cataracts passing through protein oxidation. The bottom portion of the figure provides references supporting the various connections.
Another pathway leading from oxidative stress to cataracts is lipid peroxidation (LPO) (Van Kuijk, 1991; Babizhayev et al., 2011; Tangvarasittichai and Tangvarasittichai, 2019; Ahmad and Haseeb, 2020). This is where ROS attack polyunsaturated fatty acids, forming lipid peroxides that damage DNA, cell membranes, and cytosol regions (Babizhayev et al., 2011; Tangvarasittichai and Tangvarasittichai, 2019), this in turn can cause cataracts (Hightower, 1995; Sacca et al., 2009; Babizhayev et al., 2011; Ahmad and Haseeb, 2020). Furthermore, several studies have found increased concentration of LPO products in cataractous lenses (Spector, 1995; Sacca et al., 2009; Babizhayev et al., 2011; Ahmad and Haseeb, 2020) and aqueous-humour samples (Sacca et al., 2009; Ahmad and Haseeb, 2020) as opposed to healthy ones. LPO also has the potential to cause protein aggregates large enough to increase lens opacity. Moreover, products of LPO such as 4-hydroxynonenal (HNE) can induce the fragmentation of lens proteins, increasing lens opacity and ultimately cataracts (Ahmad and Haseeb, 2020). Finally, this process forms a particularly large contribution to the formation of cataracts because only one ROS is required to form several phospholipid hydroperoxides (Babizhayev et al., 2011).
Oxidative stress can also increase calcium levels in the lens, leading to cataracts (Hightower, 1995; Ahmad and Haseeb, 2020). ROS can change the ionic homeostasis of the lens, increasing the concentration of calcium ions, which activates calpains (Ca2+ dependent cytosolic cysteine proteases), leading to the degradation and aggregation of crystalline proteins (Li et al., 1995; Ahmad and Haseeb, 2020). From there, as shown in figure 1, the aggregation will scatter light, increasing lens opacity, and ultimately causing cataracts.
An additional mechanism leading from oxidative stress to cataracts is unrepaired DNA damage to the lens epithelial cells (Karslioǧlu et al., 2005; Liu et al., 2013). Oxidative stress can also cause apoptosis, leading to the induction of cataracts (Li et al., 1995; Mok et al., 2014). Finally, oxidative stress can damage lens gap junctions, therefore causing cataracts. When ROS damage these junctions, it causes changes in intercellular communication, which Ahmad and Haseeb (2020) believe contributes to the formation of cataracts.
Also of note, the lens uses a variety of antioxidants to protect against oxidative stress. However, the concentration of these antioxidants is lower in cataractous lenses as opposed to healthy ones, which suggests that the cataractous lenses are most likely in a state of oxidative stress (Van Kuijk, 1991; Babizhayev et al., 2011; Varma et al., 2011; Zhang et al., 2012; Tangvarasittichai and Tangvarasittichai, 2019; Ahmad and Haseeb, 2020).

Empirical evidence:
There is a moderate amount of empirical evidence for this KER. The data evaluates lens opacity and cataracts, as well as indirect measurements such as light intensity, visual quality, and GSH levels. The qualitative data mostly uses H2O2 to induce oxidative stress, but other data uses a wider range of stressors, particularly various forms of radiation with the assumption that they cause oxidative stress.
Dose Concordance
Studies to support the dose concordance of this relationship are minimal. One study found that irradiated samples showed a 68.8% increase in oxidative stress and a corresponding 90% increase in cataract presence compared to control (Karslioǧlu et al., 2005).
Through indirect evidence from multiple independent studies, the current evidence indicates that oxidative stress can be induced by radiation doses as low as 0.1 Gy (Buonanno et al., 2011; Veeraraghan et al., 2011), 0.25 Gy (Cervelli et al., 2017; Ahmadi et al., 2021), and 0.5 Gy (Limoli et al., 2007; Yan, 2016). However, other studies have found that oxidative stress does not occur until 2 Gy (Giedzinski et al., 2005; Acharya et al., 2010; Soltani et al., 2016; Huang et al., 2018; Liu et al., 2019; Bai et al., 2019). Evidence, assembled by the International Commission on Radiological Protection (ICRP), has determined 0.5 Gy as the radiation threshold dose with 1% incidence for cataracts. Currently this threshold applies for acute, fractionated, protracted and chronic doses (Stewart et al., 2012). As doses of 0.5 Gy and below can induce oxidative stress while doses of over 0.5 Gy can cause cataracts, the data seems to indicate that oxidative stress occurs at lower radiation doses than cataracts. It should be noted however, that there is uncertainty involved in these values, which is discussed under “uncertainties & inconsistencies”.
Time Concordance
Overall, studies have found opacity to increase the longer lenses are under oxidative stress. In one study, the samples had a lens opacity that increased from 13.3 to 17.5x higher than controls when examined one and four days after exposure to H2O2 (Liu et al., 2013). In another study, exposure to oxidative stress induced an approximately linear 1.2x decrease in the mean gray value compared to control over the course of 20 days.
Essentiality
Studies have shown that healthy lenses have increased light intensity (Qin et al., 2019), increased visual quality (Smith et al., 2016), decreased opacity (Liu et al., 2013), increased glutathione levels (Zhang et al., 2012), and decreased cataract levels (Karslioǧlu et al., 2005) when compared to lenses that underwent oxidative stress. Additionally, one study found inhibition of PARP-1, which is important for repairing oxidative damage, decreased lens opacity following oxidative stress (Smith et al., 2016). Another source notes that when protein aggregation (a consequence of oxidative stress,) is reversed, the transparency of animal lenses increases (Qin et al., 2019). Furthermore, Van Kuijk found that having high plasma levels of at least two antioxidant vitamins reduces the risk of cataracts (Van Kuijk, 1991). This is further supported by research showing that knock out mice for SOD, an antioxidant, develop spontaneous cataracts (Varma et al., 2011). Other experiments have found that in lenses exposed to markers of oxidative stress (via H2O2, hydroxyl radical or superoxide radical), the use of an antioxidant (glutathione peroxidase mimic, which decreases oxidative stress) prevents cataracts (Spector, 1995).

Uncertainties and inconsistencies:
There are several uncertainties and inconsistencies pertaining to this KER.
-
It is typically assumed that lens glutathione reductase activity (helps protect against oxidative stress) decreases with age however, one paper contradicts this finding. As an organism ages, the mass of fiber cells, which are metabolically inactive, increases. Spector (1995) suggests that this results in an apparent decrease in glutathione reductase activity, leaving the actual activity constant.

Known modulating factors:
Modulating Factor (MF) | MF Specification | Effect(s) on the KER | Reference(s)
Antioxidants | Vitamin C, vitamin E, micronutrients, β-carotene, ascorbic acid, polyphenols, phytate, SOD, pyruvate, xanthine alkaloids, peroxiredoxin 6, anthocyanin, melatonin, N-acetylcysteine (NAC), N-acetylcysteine amide (NACA), and N-acetylcarnosine (NC) | Adding antioxidants decreases the occurrence and progression of cataracts. | Karslioǧlu et al., 2005; Sacca et al., 2009; Babizhayev et al., 2011; Varma et al., 2011; Hamada et al., 2014; Mok et al., 2014; Lee & Afshari, 2023
Age | Increased age | Cataracts is due to an accumulation of small opacities in the lens, which increases with age. Furthermore, the concentration of various antioxidants such as GSH also decrease with age, increasing the lens’ vulnerability to oxidative stress. Younger lenses also show better recovery after oxidative stress, possibly due to higher levels of thioltransferase and thioredoxin and increased ability to upregulate appropriate genes. | Spector, 1995; Sacca et al., 2009; Zhang et al., 2012; Ahmad and Haseeb, 2020
Genetics | Variations in the genes coding for antioxidant enzymes such as SOD, GPX, and catalase. An example includes the G/G genotype of the SOD1-251A/G polymorphism. | Mutations in critical genes can reduce cell protective capacity to handle oxidative stress, and therefore the formation of lens opacities. | Tangvarasittichai and Tangvarasittichai, 2019
Oxygen | Increased oxygen levels | Higher oxygen concentrations increase oxidative stress, and therefore the risk of cataracts. | Blakely, 2012; Hamada and Sato; 2016; Richardson, 2022
Diabetes/ hyperglycemia | Diabetes/hyperglycemia diagnosis | These conditions increase oxidative stress and therefore the risk of cataracts. They increase mitochondrial production of ROS and decreases glutathione regeneration. Additionally, these effects have been found to continue even after hyperglycemia has been returned to euglycemia in a phenomenon known as metabolic memory. | Qin et al., 2019
Lanosterol and its derivatives | Increased lanosterol levels | Lanosterol and its derivatives can depolymerize protein aggregates, which reduces lens opacity and can help to reverse cataract development. However, this has not been tested in humans. | Qin et al., 2019

Quantitative understanding:
The level of quantitative understanding for this KER is low. Studies examine the relationship between various oxidative stress inducers, such as H2O2 and radiation, and either lens opacity/cataracts, or indirect indicators such as visual quality. The following tables provide representative examples of the relationship, unless otherwise indicated, all data is statistically significant.
Dose Concordance
Reference | Experiment Description | Result
Karslioǧlu et al., 2005 | In vivo. Female, 8–12-week-old, Sprague-Dawley rats received head-only exposure to 5 Gy of 60Co γ-rays at 0.59 Gy/min to induce oxidative stress, measured via the presence of malondialdehyde (MDA). Cataracts were characterised using the lens opacities classification system, version III (LOCS III). | Rats exposed in vivo to 5 Gy of 60Co γ-rays displayed a 68.9% increase in malondialdehyde levels (indicative of increased oxidative stress) and a 90% increase in cataract prevalence relative to control.
Incidence Concordance
No studies found.
Time Concordance
Reference | Experiment Description | Result
Qin et al., 2019 | In vitro. Human urinary cell-derived induced pluripotent stem cells were differentiated to form lentoid bodies. These were then exposed to 500 μM/day of H2O2 to induce oxidative stress. Cataract progression was measured via light microscopy and mean gray values (light intensity, where a lower gray value indicates increased opacity). | Exposure to oxidative stress induced an approximately linear 1.2x decrease in the mean gray value compared to control over the course of 20 days.
Liu et al., 2013 | In vitro. 4 porcine lenses were exposed in vitro to 2 mM of H2O2, an ROS known to cause oxidative stress. Lens opacity was measured after one and four days. | In porcine lenses exposed in vitro to 2 mM of H2O2 (induces oxidative stress), lens opacity increased to 20x control one day post-exposure.

Feedback loops:
The main endogenous source of ROS production is the electron transport chain (ETC) in the mitochondria (Babizhayev et al., 2011). The mitochondrial DNA (mtDNA) responsible for the ETC is vulnerable to oxidative damage because it lacks protective proteins and histones. It is also located near the main source of endogenous ROS, the electron transport chain. Furthermore, some ROS have very short half-lives, meaning that they cannot travel very far. For example, hydroxyl radicals have half-lives in the order of 10-9 s. When mtDNA is damaged, the electron transport chain dysfunctions that create ROS become more common. This creates a feedforward loop where oxidative stress causes oxidative damage to mtDNA, which then causes the production of more ROS, increasing the oxidative stress in a vicious cycle (Lee et al., 2004; Zhang et al., 2010; Tangvarasittichai and Tangvarasittichai, 2019; Ahmad and Haseeb, 2020).

Taxonomic applicability:
This KER is plausible in all life stages, sexes, and organisms requiring a clear lens for vision. The majority of the evidence is from in vivo mice and rats of all ages with no specification on sex, as well as using human in vitro models that do not specify sex.

References:
Acharya, M. M. et al. (2010), “Consequences of ionizing radiation-induced damage in human neural stem cells”, Free Radical Biology & Medicine, Vol. 49/12, Elsevier Inc, United States, https://doi.org/10.1016/j.freeradbiomed.2010.08.021
Ahmad, A. and H. Ahsan (2020), “Biomarkers of inflammation and oxidative stress in ophthalmic disorders”, Journal of immunoassay & immunochemistry, Vol. 41/3, Taylor & Francis, England, https://doi.org/10.1080/15321819.2020.1726774
Ahmadi, M. et al. (2021), “Early responses to low-dose ionizing radiation in cellular lens epithelial models”, Radiation Research, Vol. 197/1, Radiation Research Society, United States, https://doi.org/10.1667/RADE-20-00284.1
Babizhayev, M. A. et al. (2011), “Telomere-dependent senescent phenotype of lens epithelial cells as a biological marker of aging and cataractogenesis: the role of oxidative stress intensity and specific mechanism of phospholipid hydroperoxide toxicity in lens and aqueous”, Fundamental & clinical pharmacology, Vol. 25/2, Blackwell Publishing Ltd, Oxford, UK, https://doi.org/10.1111/j.1472-8206.2010.00829.x
Bai, J. et al. (2019), “Irradiation-induced senescence of bone marrow mesenchymal stem cells aggravates osteogenic differentiation dysfunction via paracrine signaling”, American Journal of Physiology, Vol. 318/5, Unites States, https://doi.org/10.1152/ajpcell.00520.2019
Balasubramanian, D. (2000), “Ultraviolet radiation and cataract”, Journal of Ocular Pharmacology and Therapeutics, Vol.16/3, Mary Ann Liebert Inc, Larchmont, https://doi.org/10.1089/jop.2000.16.285
Blakely, E. A. (2012), “Taylor lecture on radiation protection and measurements: what makes particle radiation so effective?”, Health Physics, Vol. 103/5, Health Physics Society, United States, https://doi.org/10.1097/HP.0b013e31826a5b85
Buonanno, M. et al. (2011), “Long-term consequences of radiation-induced bystander effects depend on radiation quality and dose and correlate with oxidative stress”, Radiation Research, Vol. 175/4, The Radiation Research Society, Kansas, https://doi.org/10.1667/RR2461.1
Cervelli, T. et al. (2017), “A new natural antioxidant mixture protects against oxidative and DNA damage in endothelial cell exposed to low-dose irradiation”, Oxidative Medicine and Cellular Longevity, Hindawi, United States, https://doi.org/10.1155/2017/9085947
Elliott, D. B. et al. (1990). “Comparing clinical tests of visual function in cataract with the patient's perceived visual disability”,. Eye (London, England), 4 ( Pt 5), 712–717. https://doi.org/10.1038/eye.1990.100
Ganea, E. and J.J. Harding (2006), “Glutathione-related enzymes and the eye”, Current eye research, Vol. 31/1, Taylor & Francis, England, https://doi.org/10.1080/02713680500477347
Giedzinski, E. et al. (2005), “Efficient production of reactive oxygen species in neural precursor cells after exposure to 250 MeV protons”, Radiation Research, Vol. 164/4, Radiation Research Society, United States, https://doi.org/10.1667/RR3369.1
Hamada, N. (2017), “Ionizing radiation sensitivity of the ocular lens and its dose rate dependence”, International journal of radiation biology, Vol. 93/10, Taylor & Francis, England, https://doi.org/10.1080/09553002.2016.1266407
Hamada, N. and T. Sato (2016), “Cataractogenesis following high-LET radiation exposure”, Reviews in mutation research, Vol. 770, Elsevier B.V., https://doi.org/10.1016/j.mrrev.2016.08.005
Hamada, N. et al. (2014), “Emerging issues in radiogenic cataracts and cardiovascular disease”, Journal of radiation research, Vol. 55/5, Oxford University Press, England, https://doi.org/10.1093/jrr/rru036
Hightower, K. R. (1995), “The role of the lens epithelium in development of UV cataract”, Current eye research, Vol. 14/1, Informa UK Ltd, England, https://doi.org/10.3109/02713689508999916
Huang, B. et al. (2018), “Sema3a inhibits the differentiation of Raw264.7 cells to osteoclasts under 2 Gy radiation by reducing inflammation”, PloS one, Vol. 13/7, Public Library of Science, United States, https://doi.org/10.1371/journal.pone.0200000
Karimi, N. et al. (2017), “Radioprotective effect of hesperidin on reducing oxidative stress in the lens tissue of rats”, International Journal of Pharmaceutical Investigation, Vol. 7/3, Medknow Publications and Media Pvt. Ltd, India, https://doi.org/10.4103/jphi.JPHI_60_17
Karslioǧlu, I. et al. (2005), “Radioprotective effects of melatonin on radiation-induced cataract”, Journal of radiation research, Vol. 46/2, The Japan Radiation Research Society, England, https://doi.org/10.1269/jrr.46.277
Kozbenko, T. et al. (2022), “Deploying elements of scoping review methods for adverse outcome pathway development: a space travel case example”, International Journal of Radiation Biology, 1–12. https://doi.org/10.1080/09553002.2022.2110306
Lee, B. and Afshari, N. A. (2023), “Advances in drug therapy and delivery for cataract treatment”, Current Opinion in Ophthalmology, Vol. 34/1, Lippincott Williams & Wilkins, United States, https://doi.org/ 10.1097/ICU.0000000000000910
Lee, J. et al. (2004), “Reactive oxygen species, aging, and antioxidative nutraceuticals”, Comprehensive reviews in food science and food safety, Vol. 3/1, Blackwell Publishing Ltd, Oxford, http://doi.org/10.1111/j.1541-4337.2004.tb00058.x
Li, W. C. et al. (1995), “Lens epithelial cell apoptosis appears to be a common cellular basis for non-congenital cataract development in humans and animals”, The Journal of cell biology, Vol. 130/1, Rockfeller University Press, United States, https://doi.org/10.1083/jcb.130.1.169
Limoli, C. L. et al. (2007), “Redox changes induced in hippocampal precursor cells by heavy ion irradiation”, Radiation and Environmental Biophysics, Vol. 46/2, Springer, Germany, https://doi.org/10.1007/s00411-006-0077-9
Liu, H. et al. (2013), “Sulforaphane can protect lens cells against oxidative stress: implications for cataract prevention”, Investigative ophthalmology & visual science, Vol. 54/8, United States, https://doi.org/10.1167/iovs.13-11664
Liu, F. et al. (2019), “Transcriptional response of murine bone marrow cells to toal-body carbon-ion irradiation”, Mutation Research, Vol. 839, Elsevier B.V, Netherlands, https://doi.org/10.1016/j.mrgentox.2019.01.014
Mok, J. W., D. Chang and C. Joo (2014), “Antiapoptotic effects of anthocyanin from the seed coat of black soybean against oxidative damage of human lens epithelial cell induced by H2O2”, Current eye research, Vol. 39/11, Informal Healthcare USA, Inc, England, https://doi.org/10.3109/02713683.2014.903497
National Eye Institute (2022), Cataracts, https://www.nei.nih.gov/learn-about-eye-health/eye-conditions-and-diseases/cataracts (accessed November 29, 2022).
Qin, Z. et al. (2019), “Opacification of lentoid bodies derived from human induced pluripotent stem cells is accelerated by hydrogen peroxide and involves protein aggregation”, Journal of cellular physiology, Vol. 234/12, Wiley Subscriptions, United States, https://doi.org/10.1002/jcp.28943
Richardson, R. B. (2022), “The role of oxygen and the Goldilocks range in the development of cataracts induced by space radiation in US astronauts”, Experimental Eye Research, Vol. 223, Elsevier, https://doi.org/10.1016/j.exer.2022.109192
Sacca, S. C. et al. (2008) “Gene-environment interactions in ocular diseases”, Mutation research, https://doi.org/10.1016/j.mrfmmm.2008.11.002
Schoenfeld, M. P. et al. (2012), “A hypothesis on biological protection from space radiation through the use of new therapeutic gases as medical counter measures”, Medical gas research, Vol. 2/8, BioMed Central Ltd, London, https://doi.org/10.1186/2045-9912-2-8.
Shen, Y. et al. (2018), “Transplantation of bone marrow mesenchymal stem cells prevents radiation-induced artery injury by suppressing oxidative stress and inflammation”, Oxidative Medicine and Cellular Longevity, Vol. 2018, Hindawi, United States, https://doi.org/10.1155/2018/5942916
Smith, A. J. O. et al. (2016), “PARP-1 inhibition influences the oxidative stress response of the human lens”, Redox biology, Vol. 8/C, Elsevier, Netherlands, https://doi.org/10.1016/j.redox.2016.03.003
Soltani, B. et al. (2016), “Nanoformulation of curcumin protects HUVEC endothelial cells against ionizing radiation and suppresses their adhesion to monocytes: potential in prevention of radiation-induced atherosclerosis”, Biotechnology Letters, Vol. 38/12, Springer, Netherlands,, https://doi.org/10.1007/s10529-016-2189-x
Spector, A. (1995), “Oxidative stress‐induced cataract: mechanism of action”, The FASEB Journal, Vol.9/12, Federation of American Societies for Experimental Biology, Bethesda, https://doi.org/10.1096/fasebj.9.12.7672510. 
Stewart, F. A. et al. (2012), “ICRP publication 118: ICRP statement on tissue reactions and early and late effects of radiation in normal tissues and organs – threshold doses for tissue reactions in a radiation protection context”, Annals of the ICRP, Vol. 41/1-2, Elsevier Ltd, England, https://doi.org/10.1016/j.icrp.2012.02.001
Tangvarasittichai, O and S. Tangvarasittichai (2019), “Oxidative stress, ocular disease, and diabetes retinopathy”, Current Pharmaceutical Design, Vol. 24/40, Bentham Science Publishers, https://doi.org/10.2174/1381612825666190115121531
Turner, N. et al. (2002), “Opportunities for nutritional amelioration of radiation-induced cellular damage”, Nutrition, Vol. 18/10, Elsevier Inc, New York, http://doi.org/10.1016/S0899-9007(02)00945-0
van Kuijk, F. J. (1991), “Effects of ultraviolet light on the eye: role of protective glasses”, Environmental health perspectives, Vol. 96, National Institute of Environmental Health Sciences, Unites States, https://doi.org/10.1289/ehp.9196177
Varma, S. D., S. Kovtun and K. R. Hegde (2011), “Role of ultraviolet irradiation and oxidative stress in cataract formation – medical prevention by nutritional antioxidants and metabolic agonists”, Eye & contact lens, Vol. 37/4, Lippincott Willians & Wilkins Inc, United States, https://doi.org/10.1097/ICL.0b013e31821ec4f2
Veeraraghavan, J. et al. (2011), “Low-dose γ-radiation-induced oxidative stress response in mouse brain and gut: Regulation by NFκB-MnSOD cross-signaling”, Mutation Research, Vol. 718/1, Elsevier B.V, Amsterdam, https://doi.org/10.1016/j.mrgentox.2010.10.006
Yan, J. et al. (2016), “56Fe irradiation-induced cognitive deficits through oxidative stress in mice”, Toxicology Research, Vol. 5/6, Royal Society of Chemistry, https://doi.org/10.1039/c6tx00282j
Zhang, J. et al. (2012), “Ultraviolet radiation-induced cataract in mice: the effect of age and the potential biochemical mechanism”, Investigative ophthalmology & visual science, Vol. 53/11, the Association for Research in Vision and Ophthalmology, United States, https://doi.org/10.1167/iovs.12-10482